RNASEL (ribonuclease L)
Homo sapiens, CollecTRI2

Regulator class: candidate transcription cofactor
Content: signed links from curated resources and from text mining of abstracts (ExTRI2); counts in brackets are statements of an increase or a decrease

Activated targets (19):
- CASP3 (caspase 3): ExTRI2; PMID 31750234
- COL11A2 (collagen type XI alpha 2 chain): ExTRI2; PMID 31750234
- GAPDH (glyceraldehyde-3-phosphate dehydrogenase): ExTRI2; PMID 37925178
- GDF15 (growth differentiation factor 15): ExTRI2; PMID 16203993
- IFIH1 (interferon induced with helicase C domain 1): ExTRI2; PMID 26987611
- IFNA1 (interferon alpha 1): ExTRI2 (7 up, 2 down); PMID 21245317, 19088275, 24570368, 32295917, 33907748, 34315815, 12582177, 29973937
- IFNB1 (interferon beta 1): ExTRI2 (19 up, 2 down); PMID 24570368, 17653195, 38085817, 21245317, 23567782, 21190483, 26987611, 20833746
- IL10 (interleukin 10): ExTRI2; PMID 24324683, 7593633
- IL18 (interleukin 18): ExTRI2; PMID 23567782
- IL1B (interleukin 1 beta): ExTRI2 (3 up, 0 down); PMID 24324683, 25816776, 23567782
- MAP2K4 (mitogen-activated protein kinase kinase 4): ExTRI2 (2 up, 0 down); PMID 10611240
- MAPK8 (mitogen-activated protein kinase 8): ExTRI2 (2 up, 0 down); PMID 10611240
- PKLR (pyruvate kinase L/R): ExTRI2; PMID 31149330
- RIGI (RNA sensor RIG-I): ExTRI2 (3 up, 0 down); PMID 20833746, 32946572, 26987611
- SIK1 (salt inducible kinase 1): ExTRI2; PMID 31330998
- SOD2 (superoxide dismutase 2): ExTRI2 (2 up, 0 down); PMID 24651439
- STK17A (serine/threonine kinase 17a): ExTRI2 (2 up, 0 down); PMID 31330998
- TLR3 (toll like receptor 3): ExTRI2; PMID 24651439
- TNF (tumor necrosis factor): ExTRI2; PMID 23567782

Repressed targets (20):
- FBL (fibrillarin rRNA 2'-O-methyltransferase): ExTRI2; PMID 31501431
- MYC (MYC proto-oncogene, bHLH transcription factor): ExTRI2; PMID 1586975
- OAS1 (2'-5'-oligoadenylate synthetase 1): ExTRI2 (0 up, 4 down); PMID 31462564
- DDIT3 (DNA damage inducible transcript 3): ExTRI2 (1 up, 2 down); PMID 22441668
- ESR1 (estrogen receptor 1): ExTRI2; PMID 32553473
- MIR96 (microRNA 96): ExTRI2; PMID 29792692
- QSOX1 (quiescin sulfhydryl oxidase 1): ExTRI2; PMID 35737519
- AHI1 (Abelson helper integration site 1): ExTRI2; PMID 24371271
- ZFP36 (ZFP36 zinc finger CCCH-type): ExTRI2 (0 up, 3 down); PMID 22718976, 25301952
- MYOD1 (myogenic differentiation 1): ExTRI2 (0 up, 2 down); PMID 10866653, 19851509
- IRF3 (interferon regulatory factor 3): ExTRI2; PMID 38085817
- SRF (serum response factor): ExTRI2 (0 up, 2 down); PMID 25301952, 20685657
- EIF2AK2 (eukaryotic translation initiation factor 2 alpha kinase 2): ExTRI2 (1 up, 2 down); PMID 12582177, 7914032, 32295917, 7797490, 38085817
- DLK1 (delta like non-canonical Notch ligand 1): ExTRI2 (1 up, 2 down); PMID 27831565
- ELAVL1 (ELAV like RNA binding protein 1): ExTRI2 (0 up, 4 down); PMID 19252527
- ITGB1 (integrin subunit beta 1): ExTRI2; PMID 28257035
- HNRNPA1 (heterogeneous nuclear ribonucleoprotein A1): ExTRI2; PMID 31501431
- IFNAR1 (interferon alpha and beta receptor subunit 1): ExTRI2; PMID 38085817
- CDKN1A (cyclin dependent kinase inhibitor 1A): ExTRI2 (1 up, 1 down); PMID 22718976
- CSF2 (colony stimulating factor 2): ExTRI2; PMID 7577656

Targets with no sign in the literature, given a positive sign by the database's default rules (7):
- PTGS2 (prostaglandin-endoperoxide synthase 2): ExTRI2; PMID 24324683
- CCL2 (C-C motif chemokine ligand 2): ExTRI2; PMID 24324683
- TGFB1 (transforming growth factor beta 1): ExTRI2; PMID 24324683
- ISG15 (ISG15 ubiquitin like modifier): ExTRI2; PMID 10722734
- CTSE (cathepsin E): ExTRI2; PMID 19075243
- IRF7 (interferon regulatory factor 7): ExTRI2; PMID 29117179
- STX1A (syntaxin 1A): ExTRI2; PMID 15534086
